ABCB11 (ATP binding cassette subfamily B member 11)
Homo sapiens, OmniPath curated transcription factor targets

Targets, with the resources that list them (1):
- BFAR (bifunctional apoptosis regulator): KEGG
